Pathway figure: Spatial complexity and control of a bacterial cell cycle
Paper: Spatial complexity and control of a bacterial cell cycle. Justine Collier, et al. Curr Opin Biotechnol. ;18(4):333-340. PMC2716793, F3
Automatic matches of the figure's words to Homo sapiens gene names (unchecked): POLE, PLEC, PERP

Caption: (A) A schematic diagram of the sequential proteolytic processing of PodJ, first by the periplasmic protease PerP, then by the Rip metalloprotease MmpA, and finally by an unknown cytoplasmic protease []. (B) A schematic of the regulatory pathway controlling the polarity determinant PodJ. SW pole indicates the flagellated pole of the pre-divisional cell. PodJL is synthesized in early pre-divisional cells, where it localizes at the SW pole and recruits PleC. Compartmentalization, monitored in part by PleC, activates the expression of the PerP protease. PerP cleaves PodJL into PodJS. The polar functions controlled by PodJL and PodJS are indicated [–]. (C) Model of the cell cycle-dependent localization of proteins involved in polar in PodJ processing and polar organelles development. (D) Model of the cell cycle-dependent localization of the polarity determinant TipN. The new pole of the cell is marked by TipN throughout the cell cycle [,].
